# C1b-C2b:*-*:C1c+C6a-C2b+C6a; C1c-C2b:N1b-*:C1b+C6a-C2b+C6a
KEGG reaction class RC00445 (atom-type changes at the reaction centre, the different atoms and the matched atoms)

Substrate-product pairs
Fumarate / N-(L-Arginino)succinate
Fumarate / N6-(1,2-Dicarboxyethyl)-AMP
Fumarate / 1-(5'-Phosphoribosyl)-5-amino-4-(N-succinocarboxamide)-imidazole

Reactions
N6-(1,2-Dicarboxyethyl)-AMP <=> Fumarate + AMP (R01083)
N-(L-Arginino)succinate <=> Fumarate + L-Arginine (R01086)
1-(5'-Phosphoribosyl)-5-amino-4-(N-succinocarboxamide)-imidazole <=> Fumarate + 1-(5'-Phosphoribosyl)-5-amino-4-imidazolecarboxamide (R04559)

Pathways
Arginine biosynthesis (rn00220)
Alanine, aspartate and glutamate metabolism (rn00250)
Metabolic pathways (rn01100)
Biosynthesis of secondary metabolites (rn01110)

Orthologs
argininosuccinate lyase [EC:4.3.2.1] (K01755)
adenylosuccinate lyase [EC:4.3.2.2] (K01756)
argininosuccinate lyase / amino-acid N-acetyltransferase [EC:4.3.2.1 2.3.1.1] (K14681)
